MNXR204173: reaction in the MetaNetX namespace

Reaction: thiosulfate + O-acetyl-L-homoserine + Reduced thioredoxin = L-homocysteine + Oxidized thioredoxin + acetate + sulfite
Not balanced or not checked.

The same reaction in each source database:
- VMH AHSERL3: O-Acetyl-L-homoserine + Reduced thioredoxin + thiosulfate(2-) => h + Acetate + L-homocysteine + Oxidized thioredoxin + Sulfite
